ONO-AE1-329
Rattus norvegicus, Comparative Toxicogenomics Database, MeSH C461399

ONO-AE1-329 results in increased expression of protein:
- Ppp1r9b (PMID 18726914)

Interactions in context:
- ONO-AE1-329 inhibits the reaction [Indomethacin results in increased activity of MPO protein] (PMID 11991626)
- ONO-AE1-329 inhibits the reaction [Indomethacin results in increased activity of NOS2 protein] (PMID 11991626)
- [ONO-AE1-329 co-treated with ONO AE 248] results in increased expression of PPP1R9B protein (PMID 18726914)
